a (22S)-22-hydroxy C27-steroid (cpd39699) in ModelSEED biochemistry

formula C27H48O, charge 0; SMILES CC(C)CC[C@H](O)C(C)C1CCC2C3CCC4CCCCC4(C)C3CCC21C; InChIKey OLYXNPLLTCKGPC-SZMCTDDBSA-N

Synonyms: a (22S)-22-hydroxy-C27-steroid

MetaCyc C27-22S-hydroxysteroid; ChEBI 188920

Formed in:
- O2 + a C27-steroid + reduced [NADPH--hemoprotein reductase] <=> H2O + H+ + a (22S)-22-hydroxy C27-steroid + oxidized [NADPH--hemoprotein reductase] (rxn56845)
- O2 + Reduced flavin + a C27-steroid <=> H2O + H+ + Flavin + a (22S)-22-hydroxy C27-steroid (rxn59809)